Compound: Soyasaponin II
KEGG compound C12081

[Properties]
  Formula: C47H76O17
  Exact mass: 912.5083
  Mol weight: 913.09

[Classification]
  Phytochemical compounds > Terpenoids > Triterpenoids (C30) > Dammarenes

[Cross-references]
  CAS: 55319-36-3
  PubChem: 14232
  KNApSAcK: C00040337
  NIKKAJI: J12.849J
